ZDB-PUB-200422-108
Organism: Danio rerio
Type: Gene Ontology causal activity model
Gene products: chrne, chrng

Activities in causal order:
1. activity of chrng [PMID 32284992]
   is causally upstream of or within step 2 (cellular response to acetylcholine) [PMID 32284992]

2. cellular response to acetylcholine
   occurs in: fast muscle cell [PMID 32284992]

3. activity of chrne [PMID 32284992]
   is causally upstream of or within cellular response to acetylcholine [PMID 32284992]